Pathway figure: Subcellular equilibrium of NAD+
Paper: NAD+ metabolism: pathophysiologic mechanisms and therapeutic potential. Na Xie, et al. Signal Transduct Target Ther. 2020;5:227. PMC7539288, F2
Automatic matches of the figure's words to Homo sapiens gene names (unchecked): G6PD, NADK, NMNAT2, NMNAT1, ME1, SOD1, NMNAT3, ME3, PRX, IDH2, IDH1, NNT

Caption: Subcellular equilibrium of NAD+. The NAD+ homeostasis is maintained by the biosynthesis, consumption and recycling in differentiate subcellular compartments including the cytosol, the nucleus and the mitochondria. NAD+ precursors including Trp, NA, NR, NMN and NAM are metabolized into NAD+ via Preiss-Handler pathway, de novo pathway and salvage pathway, respectively. NAD+ can receive hydride to yield the reduced form NADH in the metabolic processes including glycolysis, FAO, and the TCA cycle. NADH provides an electron pair to drive the mitochondrial OXPHOS for the generation of ATP and the conversion of lactic acid to pyruvate. The cytosolic and mitochondrial NADH is exchanged through the malate-aspartate shuttle and glycerol-3-phosphate shuttle, while the cytosolic and mitochondrial NADPH is exchanged by the isocitrate-a-KG shuttle. NAD+ can also be phosphorylated into NADP+ by NAD+ kinases including nicotinamide nucleotide transhydrogenase (NNT) and NAD kinases (NADKs). Cytosolic NADP+ is reduced into NADPH by G6PD and 6PGD in the pentose phosphate pathway, and by ME1 in the conversion of malate to pyruvate. Mitochondrial NADPH is produced by IDH2, GLUD, NNT and ME3. The NADPH is required for the activation of NOXs and the synthesis of palmitate. Abbreviation: α-KGDH, alpha-ketoglutarate dehydrogenase; GLUD, glutamate dehydrogenase; NNT, nicotinamide nucleotide transhydrogenase; G3PDH, glyceraldehyde 3-phosphate dehydrogenase; 6PGD, 6-phosphogluconate dehydrogenase; G6PD, glucose-6-phosphate dehydrogenase; GPx, glutathione peroxidases; IDH1/2, isocitrate dehydrogenase 1 and 2; MDH, malate dehydrogenase; ME1/3, malic enzyme; NADK, NAD+ kinase; NOXs, NADPH oxidases; OXPHOS, oxidative phosphorylation; PPP, pentose phosphate pathway; PRx, peroxiredoxin; SDH, succinate dehydrogenase; SOD1-3, superoxide dismutase type 1-3; TCA cycle, tricarboxylic acid cycle; GSH, Glutathione; LDH, Lactate dehydrogenase
